Microarray expression profile and bioinformatic analysis of circular RNA in human esophageal carcinoma
A microarray expression profile and bioinformatic analysis of circular RNA in human esophageal carcinoma. Sina Cai, et al. J Gastrointest Oncol. 2022 Apr;13(2):510-526. PMC9086029, F7

KEGG pathway and protein analysis of hsa_circRNA_100375/hsa-miR-324-3p/hsa-miR-29a-5p/hsa-miR-485-3p/hsa-miR-149-5p axis. (A) The KEGG pathway showed the axis involved in the cancer-related pathway; (B) the combined sites of hsa_circRNA_100375 and its 4 cancer-related MREs (hsa-miR-324-3p/hsa-miR-29a-5p/hsa-miR-485-3p/hsa-miR-149-5p). (C) Certain hub proteins, such as FGFR1, PTGER2, WNT9B, WNT2B, SP1, CREBBP, IL-6, and DVL2, played key roles in the cancer-related pathway. KEGG, Kyoto Encyclopedia of Genes and Genomes. MREs, miRNA response elements. FGFR1, fibroblast growth factor receptor 1; PTGER2, prostaglandin E receptor 2; WNT9B, wingless-type MMTV integration site family, member 9B; WNT2B, wingless-type MMTV integration site family, member 2B; SP1, transcription factor Sp1; CREBBP, cAMP-response element binding protein; IL-6, interleukin-6; DVL2, disheveled 2.

Candidate Homo sapiens genes, from OCR of the figure and alias matching: ZNF783, WNT9B, DVL2, CREBBP, GPC1, MTOR, CDH2, SAE1, NTRK3, NFYB, WNT2B, HUWE1, ARPC2, SCAMP3, MTRNR2L8, MTRNR2L2, BBC3, MAT1A, PTGER2, SP1, IL6, ZBTB2, PQBP1, UST, MYD88, FOXM1, ZNF730, RPL17-C18orf32, GIT1, SLC40A1
